Isradipine
organism not stated, Comparative Toxicogenomics Database, MeSH D017275

Effects on cell and tissue processes:
- Isradipine inhibits the reaction [AGT protein results in increased regulation of blood pressure], in Cardiovascular System (PMID 2550243)
- AGT protein promotes the reaction [Isradipine results in increased regulation of heart rate], in Heart (PMID 2550243)
- Isradipine results in increased regulation of heart rate, in Heart (PMID 1827026)
- Isradipine results in increased renal sodium excretion, in Urinary Tract (PMID 1827026, 7738211)
- Isradipine results in increased vasodilation, in Blood Vessels (PMID 1827026)
